Organism: Homo sapiens
Assembly: Heterotetramer

Components:
1. RBX1 (E3 ubiquitin-protein ligase RBX1, UniProt P62877), 1 copy
2. SKP1 (S-phase kinase-associated protein 1, UniProt P63208), 1 copy
3. CUL1 (Cullin-1, UniProt Q13616), 1 copy
4. BTRC (F-box/WD repeat-containing protein 1A, UniProt Q9Y297), 1 copy

EC: 2.3.2.27
PDB structures: 1LDJ
Evidence: biological system reconstruction evidence based on inference from background scientific knowledge used in manual assertion (ECO:0005547)
References: PMID 10097128, PMID 15520277, PMID 34445249

Complex: SCF E3 ubiquitin ligase complex, BTRC variant
Complex Portal accession: CPX-2365
Also called: SCF E3 ubiquitin ligase complex, FBXW1A variant; SCF-BTRC complex; SCF-FBXW1A complex; CRL1-FBXW1A complex; CRL-BTRC

E3 ubiquitin ligase which catalyzes the transfer of ubiquitin from an E2 enzyme to a substrate bound to a substrate receptor by promoting the formation of an isopeptide bond between the Ub carboxy-terminus and specific lysine side chains on the substrate. SCF-BTRC target proteins include PDCD4 (Q53EL6), proteasomal destruction of which prevents inhibition of the eukaryotic translation initiation factor eIF4A (P6084/Q14240) by PDCD4, enabling efficient protein translation and cell growth, and CDC25A (P30304) thus regulating CDK1 (P06493) activity.during S-phase. By late G2 SCF-BTRC no longer targets CDC25A but instead ubiquitinates the WEE1 (P06493) G2 checkpoint kinase. Ubiquitinates phosphorylated CTNNB1 (P35222) thus participating in the regulation of Wnt signaling, and phosphorylated NFKBIA (P25963), degradation of which frees the associated NFKB1 (P19838) to translocate into the nucleus and to activate transcription.

Properties: The cullin protein (CUL1) acts as an assembly factor that provides a scaffold for assembly of a RING box-domain protein (RBX1), the adaptor protein (SKP1) and a substrate receptor. CUL1 consists of an N-terminal helical region that adopts a long stalk-like structure and binds the SKP1-F box protein, and a C-terminal globular domain that binds RBX1. CUL1 binds the SKP1-F box protein complex through the N-terminal portion of its first cullin repeat interacting with both SKP1 and the F-box motif

Gene Ontology: SCF ubiquitin ligase complex (GO:0019005); SCF-dependent proteasomal ubiquitin-dependent protein catabolic process (GO:0031146); ubiquitin binding (GO:0043130); ubiquitin protein ligase activity (GO:0061630); regulation of cell cycle process (GO:0010564)